An enzyme

Reaction:
ATP + 4-hydroxybenzoate = diphosphate + 4-hydroxybenzoyl adenylate

Substrates:
ATP; 4-hydroxybenzoate

Products:
diphosphate; 4-hydroxybenzoyl adenylate

This enzyme is 4-hydroxybenzoate adenylyltransferase.
EC 2.7.7.98
Class: Transferases > Transferring phosphorus-containing groups > Nucleotidyltransferases
Systematic name: ATP:4-hydroxybenzoate adenylyltransferase
Also called: fadD22 (gene name); 4-hydroxybenzoate adenylase

Comment:
This mycobacterial enzyme participates in the biosynthesis of phenolphthiocerols. Following the substrate's activation by adenylation, it is transferred to an acyl-carrier protein domain within the enzyme, from which it is transferred to EC 2.3.1.261, 4-hydroxyphenylalkanoate synthase.

History:
EC 2.7.7.98 created 2017

References:
Simeone R et al. Delineation of the roles of FadD22, FadD26 and FadD29 in the biosynthesis of phthiocerol dimycocerosates and related compounds in Mycobacterium tuberculosis. FEBS. J. 277 (2010) 2715-25. PMID:20553505
Vergnolle O et al. Biosynthesis of cell envelope-associated phenolic glycolipids in Mycobacterium marinum. J. Bacteriol. 197 (2015) 1040-50. PMID:25561717
